Lipid IV(A) biosynthesis in Tolumonas auensis (strain DSM 9187 / NBRC 110442 / TA 4)

Class: Glycolipid biosynthesis

Sub-pathway: lipid IV(A) from (3R)-3-hydroxytetradecanoyl-[acyl-carrier-protein] and UDP-N-acetyl-alpha-D-glucosamine
Step 1 of 6: Acyl-[acyl-carrier-protein]--UDP-N-acetylglucosamine O-acyltransferase, gene lpxA (Tola_2099), UniProt C4L852, EC 2.3.1.129
  a (3R)-hydroxyacyl-[ACP] + UDP-N-acetyl-alpha-D-glucosamine = a UDP-3-O-[(3R)-3-hydroxyacyl]-N-acetyl-alpha-D-glucosamine + holo-[ACP] [RHEA:67812]
  Location: Cytoplasm
  Function: Involved in the biosynthesis of lipid A, a phosphorylated glycolipid that anchors the lipopolysaccharide to the outer membrane of the cell.
  Evidence for the pathway: by sequence model
Step 2 of 6: UDP-3-O-acyl-N-acetylglucosamine deacetylase, gene lpxC (Tola_0530), UniProt C4LA30, EC 3.5.1.108
  a UDP-3-O-[(3R)-3-hydroxyacyl]-N-acetyl-alpha-D-glucosamine + H2O = a UDP-3-O-[(3R)-3-hydroxyacyl]-alpha-D-glucosamine + acetate [RHEA:67816]
  Cofactors: Zn(2+)
  Function: Catalyzes the hydrolysis of UDP-3-O-myristoyl-N-acetylglucosamine to form UDP-3-O-myristoylglucosamine and acetate, the committed step in lipid A biosynthesis.
  Evidence for the pathway: by sequence model
Step 4 of 6: UDP-2,3-diacylglucosamine hydrolase, gene lpxH (Tola_1920), UniProt C4LG06, EC 3.6.1.54
  UDP-2-N,3-O-bis[(3R)-3-hydroxytetradecanoyl]-alpha-D-glucosamine + H2O = 2-N,3-O-bis[(3R)-3-hydroxytetradecanoyl]-alpha-D-glucosaminyl 1-phosphate + UMP + 2 H(+) [RHEA:25213]
  Cofactors: Mn(2+)
  Location: Cell inner membrane; Peripheral membrane protein; Cytoplasmic side
  Evidence for the pathway: by sequence model
Step 6 of 6: Tetraacyldisaccharide 4'-kinase, gene lpxK (Tola_2234), UniProt C4L8W2, EC 2.7.1.130
  a lipid A disaccharide + ATP = a lipid IVA + ADP + H(+) [RHEA:67840]
  Function: Transfers the gamma-phosphate of ATP to the 4'-position of a tetraacyldisaccharide 1-phosphate intermediate (termed DS-1-P) to form tetraacyldisaccharide 1,4'-bis-phosphate (lipid IVA).
  Evidence for the pathway: by sequence model
